MNXR147918: nucleotide:nucleoside 5'-phosphotransferase

Reaction: a 2'-deoxyribonucleoside 5'-phosphate + Nucleoside = a 2'-deoxyribonucleoside + Nucleoside 5'-phosphate
Not balanced or not checked.
Compounds:
- a 2'-deoxyribonucleoside 5'-phosphate (MNXM6057; chebi:65317), C5H8O6P*, charge -2, SMILES [*][C@H]1C[C@H](O)[C@@H](COP(=O)([O-])[O-])O1
- Nucleoside (MNXM730843; keggC:C00801), C5H9O4*, charge 0, SMILES [*][C@@H]1O[C@H](CO)[C@@H](O)[C@H]1O
- a 2'-deoxyribonucleoside (MNXM734511; chebi:18274), C5H9O3*, charge 0, SMILES [*][C@H]1C[C@H](O)[C@@H](CO)O1
- Nucleoside 5'-phosphate (MNXM737910; keggC:C01117), C5H10O7P*, charge 0, SMILES [*][C@@H]1O[C@H](COP(=O)(O)O)[C@@H](O)[C@H]1O
EC numbers: 2.7.1.77 (nucleoside phosphotransferase)

The same reaction in each source database:
- KEGG R02934 (nucleotide:nucleoside 5'-phosphotransferase): Nucleoside 5'-phosphate + Deoxynucleoside <=> Nucleoside + Deoxynucleoside 5'-phosphate
